Pathway figure: UPR activation and patient outcome in cancer
Paper: Clinicopathological significance of endoplasmic reticulum stress proteins in ovarian carcinoma. Soma Samanta, et al. Sci Rep. 2020;10:2160. PMC7005787, F6
Possible Homo sapiens genes, matched automatically to the figure's text: EIF2A, ATF6, XBP1, ATF4

Caption: Schematic representation of UPR activation and patient outcome in cancer. The tumor microenvironment in EOC induces constant ER stress in cancer cells leading to the activation of the UPR pathway. The three branches of UPR: PERK, ATF6, and IRE1 have been implicated in cancer growth and progression. In several cancers, PERK, ATF6 and IRE1 expression along with the master regulators of ER stress, GRP78 and PDI are elevated compared to normal tissue. High levels of PDI and GRP78 can be used as biomarkers for the diagnosis and prognosis of EOC patients.
